A human disease entry

## Pathogens
  Monkeypox virus

This disease is Mpox (Monkeypox).
KEGG disease H00373
Category: Viral infectious disease

Human monkeypox is a rare viral zoonotic disease caused by Monkeypox virus of the genus Orthopoxvirus. It occurs mostly in the rain forests of central and western Africa. Human monkeypox has a clinical presentation similar to that of smallpox, including characteristic rash. Lymphadenopathy is not a common feature of smallpox and is therefore a key distinguishing feature of monkeypox. By contrast with smallpox, human monkeypox has low transmissibility between human beings.

## Classification
  Human diseases in ICD-11 classification > 01 Certain infectious or parasitic diseases > Viral infections characterised by skin or mucous membrane lesions > Infections due to poxvirus > 1E71  Mpox
  Genome-based classification of infectious diseases > Viral infections > Infections caused by dsDNA viruses
  Infectious diseases by law in Japan [br08406.html]
  Specified pathogens by law in Japan [br08416.html]

## Comment
  Many animals are infected with monkeypox virus under natural conditions, including squirrels, non-human primates, and rats. However, the primary reservoir for human infection remains unknown.

## Cross-references
  ICD-11: 1E71
  MeSH: D045908

## References
  Jezek Z et al. Human monkeypox. J Hyg Epidemiol Microbiol Immunol 27:13-28 (1983) PMID:6304185
  Nalca A et al. Reemergence of monkeypox: prevalence, diagnostics, and countermeasures. Clin Infect Dis 41:1765-71 (2005) doi:10.1086/498155
  Parker S et al. Human monkeypox: an emerging zoonotic disease. Future Microbiol 2:17-34 (2007) doi:10.2217/17460913.2.1.17
